Left side:
- 2-hydroxyglutarate [2-hydroxyglutarate(2−)]: CHEBI:11596; formula C5H6O5, charge -2; SMILES O=C([O-])CCC(O)C(=O)[O-]
- acetyl-CoA [acetyl-CoA(4−)]: CHEBI:57288; formula C23H34N7O17P3S, charge -4; SMILES CC(=O)SCCNC(=O)CCNC(=O)[C@H](O)C(C)(C)COP(=O)([O-])OP(=O)([O-])OC[C@H]1O[C@@H](n2cnc3c(N)ncnc32)[C@H](O)[C@@H]1OP(=O)([O-])[O-]
Right side:
- 2-hydroxyglutaryl-CoA [2-hydroxyglutaryl-CoA(5−)]: CHEBI:78628; formula C26H37N7O20P3S, charge -5; SMILES CC(C)(COP(=O)([O-])OP(=O)([O-])OC[C@H]1O[C@@H](n2cnc3c(N)ncnc32)[C@H](O)[C@@H]1OP(=O)([O-])[O-])[C@@H](O)C(=O)NCCC(=O)NCCSC(=O)C(O)CCC(=O)[O-]
- acetate: CHEBI:30089; formula C2H3O2, charge -1; SMILES CC(=O)[O-]
Reaction SMILES (left to right): O=C([O-])CCC(O)C(=O)[O-].CC(=O)SCCNC(=O)CCNC(=O)[C@H](O)C(C)(C)COP(=O)([O-])OP(=O)([O-])OC[C@H]1O[C@@H](N2C=NC3=C2N=CN=C3N)[C@H](O)[C@@H]1OP(=O)([O-])[O-]>>CC(C)(COP(=O)([O-])OP(=O)([O-])OC[C@H]1O[C@@H](N2C=NC3=C(N)N=CN=C32)[C@H](O)[C@@H]1OP(=O)([O-])[O-])[C@@H](O)C(=O)NCCC(=O)NCCSC(=O)C(O)CCC(=O)[O-].CC(=O)[O-]
Status: approved, chemically balanced.

These participants make up RHEA:42076: 2-hydroxyglutarate + acetyl-CoA = 2-hydroxyglutaryl-CoA + acetate
Cross-references: MetaCyc RXN-1082; KEGG R04000
